Target: SCAP
Organism: Homo sapiens
Identifier: Q12770
Protein name: Sterol regulatory element-binding protein cleavage-activating protein

Regulation collected from pathway and interaction resources:
INSIG1 (Insulin-induced gene 1 protein) inhibits (majority of sources) or activates SCAP [BioGRID, HPRD, SIGNOR, Wang; PMID 23564452, 26555173, 32111832, 32432943, 12202038, 12482938, 12842885]
INSIG2 (Insulin-induced gene 2 protein) inhibits SCAP [BioGRID, HINT, HPRD, SIGNOR; PMID 16549805, 34192549, 33446483, 12242332, 12482938]
AR (Androgen receptor) activates SCAP [SPIKE; PMID 15133039]
MYC (Myc proto-oncogene protein) activates SCAP [SPIKE; PMID 17093053]
Signalling regulators without a cited paper, each activates SCAP: KDR [KEGG]; SREBF1 [Wang]
AR (Androgen receptor) induces transcription of SCAP [ExTRI, IntAct, TFactS, DoRothEA confidence A; PMID 15133039]

Intercellular roles and location: cell surface, intracellular, transmembrane
NetPath pathways: Advanced glycation end-products (AGE/RAGE)